BQ 788
Homo sapiens, Comparative Toxicogenomics Database, MeSH C086539

BQ 788 results in decreased expression of mRNA:
- CXADR (PMID 20392896)

BQ 788 results in decreased activity of protein:
- EDN1 (PMID 12906840)

Interactions in context:
- [cyclo(Trp-Asp-Pro-Val-Leu) co-treated with BQ 788] inhibits the reaction [EDN1 protein results in increased expression of BCL2 protein] (PMID 20369390)
- [BQ 788 co-treated with cyclo(Trp-Asp-Pro-Val-Leu)] inhibits the reaction [EDN1 protein results in increased phosphorylation of PTK2 protein] (PMID 12875994)
- [BQ 788 co-treated with cyclo(Trp-Asp-Pro-Val-Leu)] inhibits the reaction [EDN1 protein results in increased phosphorylation of PXN protein] (PMID 12875994)
- [BQ 788 co-treated with cyclo(Trp-Asp-Pro-Val-Leu)] inhibits the reaction [EDN1 protein results in increased secretion of and results in increased activity of MMP13 protein] (PMID 12875994)
- [BQ 788 co-treated with cyclo(Trp-Asp-Pro-Val-Leu)] inhibits the reaction [EDN1 protein results in increased secretion of and results in increased activity of MMP3 protein] (PMID 12875994)
- [BQ 788 co-treated with cyclo(Trp-Asp-Pro-Val-Leu)] inhibits the reaction [EDN1 protein results in increased secretion of and results in increased activity of MMP7 protein] (PMID 12875994)
- [BQ 788 co-treated with cyclo(Trp-Asp-Pro-Val-Leu)] inhibits the reaction [EDN1 protein results in increased secretion of and results in increased activity of MMP9 protein] (PMID 12875994)
- BQ 788 inhibits the reaction [EDN1 protein results in decreased activity of Indomethacin] (PMID 12906840)
- BQ 788 inhibits the reaction [EDN1 protein results in increased secretion of and results in increased activity of MMP13 protein] (PMID 12875994)
- BQ 788 inhibits the reaction [EDN1 protein results in increased secretion of and results in increased activity of MMP3 protein] (PMID 12875994)
- BQ 788 inhibits the reaction [EDN1 protein results in increased secretion of and results in increased activity of MMP7 protein] (PMID 12875994)
- BQ 788 inhibits the reaction [EDN1 protein results in increased secretion of and results in increased activity of MMP9 protein] (PMID 12875994)
- [cyclo(Trp-Asp-Pro-Val-Leu) co-treated with BQ 788] inhibits the reaction [EDN1 protein results in increased localization of NFATC3 protein] (PMID 20369390)
- BQ 788 binds to and results in decreased activity of EDNRB protein (PMID 19040731)
- BQ 788 inhibits the reaction [Glucose results in increased expression of FN1 mRNA] (PMID 12388107)

Effects on cell and tissue processes:
- BQ 788 promotes the reaction [cyclo(Trp-Asp-Pro-Val-Leu) results in increased vasodilation], in Forearm (PMID 19687345)
